A biosynthetic gene cluster
Organism: Pseudomonas syringae B728a (NCBI taxon 205918)
Biosynthetic class: NRPS
Locus: CP000075.1, positions 3023541-3040509. Evidence linking the locus to the compound: Knock-out studies [doi:10.1128/jb.00457-09]; Enzymatic assays [doi:10.1128/jb.00457-09]; Heterologous expression [doi:10.1128/jb.00457-09]
Annotation: completeness complete, quality questionable, entry pending.

NIS are under Type IV NRPS 

Genes, in cluster order
Psyr_2582 (AAY37621.1; 802 aa, + strand): TonB-dependent siderophore receptor. predicted role: transport
acsF (Psyr_2583, AAY37622.1; 458 aa, + strand): diaminobutyrate aminotransferase apoenzyme. predicted role: biosynthetic, additional; domain order Aminotran_3; EC 2.6.1.76
acsD (Psyr_2584, AAY37623.1; 594 aa, + strand): IucA/IucC. predicted role: biosynthetic; domains IucA_IucC
acsE (Psyr_2585, AAY37624.1; 402 aa, + strand): Orn/DAP/Arg decarboxylase 2:Orn/DAP/Arg decarboxylase 2. predicted role: biosynthetic, additional; domains Orn_Arg_deC_N, Orn_DAP_Arg_deC
yhcA (Psyr_2586, AAY37625.1; 468 aa, + strand): Drug resistance transporter EmrB/QacA subfamily. predicted role: transport
acsC (Psyr_2587, AAY37626.1; 619 aa, + strand): IucA/IucC. predicted role: biosynthetic; domains IucA_IucC
acsB (Psyr_2588, AAY37627.1; 258 aa, + strand): HpcH/HpaI aldolase
acsA (Psyr_2589, AAY37628.1; 627 aa, + strand): IucA/IucC. predicted role: biosynthetic; domains IucA_IucC
cbrA (Psyr_2590, AAY37629.1; 301 aa, + strand): Periplasmic binding protein. predicted role: transport
cbrB (Psyr_2591, AAY37630.1; 329 aa, + strand): transport system permease protein. predicted role: transport
cbrC (Psyr_2592, AAY37631.1; 343 aa, + strand): transport system permease protein. predicted role: transport
cbrD (Psyr_2593, AAY37632.1; 263 aa, + strand): ABC transporter. predicted role: transport

References: doi:10.1128/jb.00457-09

This cluster makes Achromobactin (MIBiG BGC0002866).

Compounds
Achromobactin: C22H29N3O16, 591.1548 Da; SMILES O=C1N(C(C(O)=O)CCNC(CC(O)(C(O)=O)CC(OCCN2C(O)(C(O)=O)CCC2=O)=O)=O)C(O)(C(O)=O)CC1; bioactivity: siderophore; structure evidence: Mass spectrometry [doi:10.1128/jb.00457-09]